Protein: VCL (vinculin)
Species: Gallus gallus
Database: PhosphoSitePlus regulatory sites
Protein type: Cell adhesion; Cytoskeletal; Motility/polarity/chemotaxis
UniProt: P12003

Modified sites with a known effect (3):
- Y100 phosphorylation: QMLQADPySVPARDY | domain Vinculin | function: protein conformation | process: cell adhesion, altered | note: phosphorylation of this site positively regulates cell spreading | PMID 15229287
- Y822 phosphorylation: KSFLDSGyRILGAVA | domain Vinculin | function: molecular association, regulation; phosphorylation | process: cell growth, inhibited; cell motility, inhibited; cell adhesion, inhibited | protein binding: PXN (disrupted); talin 1 (disrupted) | note: inhibits MLC phosphorylation | PMID 37248996
- Y1134 phosphorylation: WVRKTPWyQ______ | function: activity, induced; molecular association, regulation; intracellular localization; protein conformation | process: cell adhesion, altered | protein binding: VASP (induced) | note: phosphorylation of this site positively regulates cell spreading; plays an important role in vinculin exchange dynamics | PMID 15229287; 19422016; 21071443; 25759389
